Coenzyme A biosynthesis in Helicobacter pylori (strain P12)

Class: Cofactor biosynthesis

Sub-pathway: CoA from (R)-pantothenate
Step 4 of 5: Phosphopantetheine adenylyltransferase, gene coaD (HPP12_1453), UniProt B6JNX3, EC 2.7.7.3
  (R)-4'-phosphopantetheine + ATP + H(+) = 3'-dephospho-CoA + diphosphate [RHEA:19801]
  Cofactors: Mg(2+)
  Location: Cytoplasm
  Evidence for the pathway: by sequence model
